EC 2.1.1.192: 23S rRNA (adenine2503-C2)-methyltransferase (BRENDA) (part 1 of 2)
Reaction: 2 S-adenosyl-L-methionine + adenine2503 in 23S rRNA + 2 reduced [2Fe-2S] ferredoxin = S-adenosyl-L-homocysteine + L-methionine + 5'-deoxyadenosine + 2-methyladenine2503 in 23S rRNA + 2 oxidized [2Fe-2S] ferredoxin
Class: Transferases > Transferring one-carbon groups > Methyltransferases
Synonyms: Cfr, methyltransferase YfgB/RlmN, radical AdoMet rRNA methyltransferase, radical S-adenosyl-L-methionine enzyme, radical SAM enzyme, RlmN, RlmN methyltransferase, YfgB, YfgB/RlmN

Protein in Escherichia coli: studied in [Toh 2008, Benitez-Paez 2012a, Atkinson 2013, Silakov 2014]; rlmN (P36979) [Ntokou 2015, Fitzsimmons 2016, Benitez-Paez 2012b, Boal 2011, Schwalm 2016]
Natural substrates and products in Escherichia coli: 2 S-adenosyl-L-methionine + adenine2503 in 23S rRNA -> S-adenosyl-L-homocysteine + L-methionine + 5'-deoxyadenosine + 2-methyladenine2503 in 23S rRNA (the enzyme catalyzes the natural post-transcriptional modification of A2503 to m2A in Escherichia coli 23S rRNA) [Toh 2008]; 2 S-adenosyl-L-methionine + adenine2503 in 23S rRNA -> S-adenosyl-L-homocysteine + L-methionine + 5'-deoxyadenosine + 2-methyladenine2503 in 23S rRNA [Benitez-Paez 2012a]; RlmN introduces m2A at position 2503 in the peptidyl transferase center of 23S RNA. RlmN is a dual-specificity enzyme that catalyzes methylation of both rRNA and tRNA, see for EC 2.1.1.66, substrate specificity analysis, overview [Benitez-Paez 2012a]; S-adenosyl-L-methionine + adenine2503 in 23S rRNA -> S-adenosyl-L-homocysteine + L-methionine + 5'-deoxyadenosine + 2-methyladenine2503 in 23S rRNA (the enzyme primarily methylates C-8 in A2503 of 23S rRNA) [Atkinson 2013]; S-adenosyl-L-methionine + adenine2503 in 23S rRNA -> S-adenosyl-L-homocysteine + L-methionine + 5'-deoxyadenosine + 2-methyladenine2503 in 23S rRNA (the enzyme only catalyzes C2 methylation of adenine2503 in 23S rRNA) [Silakov 2014]; 2 S-adenosyl-L-methionine + adenine2503 in 23S rRNA + 2 reduced [2Fe-2S] ferredoxin -> S-adenosyl-L-homocysteine + L-methionine + 5'-deoxyadenosine + 8-methyladenine2503 in 23S rRNA + 2 oxidized [2Fe-2S] ferredoxin [Fitzsimmons 2016, Boal 2011, Schwalm 2016]; 2 S-adenosyl-L-methionine + adenine37 in tRNA + 2 reduced [2Fe-2S] ferredoxin -> 2 S-adenosyl-L-homocysteine + L-methionine + 5'-deoxyadenosine + 2-methyladenine37 in tRNA + 2 oxidized [2Fe-2S] ferredoxin [Fitzsimmons 2016, Boal 2011, Schwalm 2016]
Substrates and products in Escherichia coli: 2 S-adenosyl-L-methionine + adenine2503 in 23S rRNA -> S-adenosyl-L-homocysteine + L-methionine + 5'-deoxyadenosine + 2-methyladenine2503 in 23S rRNA [Toh 2008]; recombinant His-RlmN protein is able to catalyze the synthesis of m2A in a SAM-dependent manner on tRNAchimera UUG purified from DELTArlmN cells [Benitez-Paez 2012a]; 2 S-adenosyl-L-methionine + adenine2503 in 23S rRNA + 2 reduced [2Fe-2S] ferredoxin -> S-adenosyl-L-homocysteine + L-methionine + 5'-deoxyadenosine + 2-methyladenine2503 in 23S rRNA + 2 oxidized [2Fe-2S] ferredoxin [Ntokou 2015]; 2 S-adenosyl-L-methionine + adenine37 in tRNAArg(ACG) + 2 reduced [2Fe-2S] ferredoxin -> 2 S-adenosyl-L-homocysteine + L-methionine + 5'-deoxyadenosine + 2-methyladenine37 in tRNAArg(ACG) + 2 oxidized [2Fe-2S] ferredoxin (low activity with tRNAArg(ACG)) [Fitzsimmons 2016]; 2 S-adenosyl-L-methionine + adenine37 in tRNAAsp(GUC) + 2 reduced [2Fe-2S] ferredoxin -> 2 S-adenosyl-L-homocysteine + L-methionine + 5'-deoxyadenosine + 2-methyladenine37 in tRNAAsp(GUC) + 2 oxidized [2Fe-2S] ferredoxin (very low activity with tRNAAsp(GUC)) [Fitzsimmons 2016]; 2 S-adenosyl-L-methionine + adenine37 in tRNAGln(CUG) + 2 reduced [2Fe-2S] ferredoxin -> 2 S-adenosyl-L-homocysteine + L-methionine + 5'-deoxyadenosine + 2-methyladenine37 in tRNAGln(CUG) + 2 oxidized [2Fe-2S] ferredoxin (moderate activity with tRNAGln(CUG)) [Fitzsimmons 2016]; 2 S-adenosyl-L-methionine + adenine37 in tRNAGln(UUG) + 2 reduced [2Fe-2S] ferredoxin -> 2 S-adenosyl-L-homocysteine + L-methionine + 5'-deoxyadenosine + 2-methyladenine37 in tRNAGln(UUG) + 2 oxidized [2Fe-2S] ferredoxin (high activity with tRNAGln(UUG)) [Fitzsimmons 2016]; 2 S-adenosyl-L-methionine + adenine37 in tRNAGlu(UUC) + 2 reduced [2Fe-2S] ferredoxin -> 2 S-adenosyl-L-homocysteine + L-methionine + 5'-deoxyadenosine + 2-methyladenine37 in tRNAGlu(UUC) + 2 oxidized [2Fe-2S] ferredoxin (low activity with tRNAGlu(UUC)) [Fitzsimmons 2016]; 2 S-adenosyl-L-methionine + adenine37 in tRNAHis(GUG) + 2 reduced [2Fe-2S] ferredoxin -> 2 S-adenosyl-L-homocysteine + L-methionine + 5'-deoxyadenosine + 2-methyladenine37 in tRNAHis(GUG) + 2 oxidized [2Fe-2S] ferredoxin (best tRNA substrate) [Fitzsimmons 2016]; enzyme additionally methylates adenine37 in tRNA such as EScherichia coli tRNAArgACG, tRNAAspGUC, tRNAGlnCUG, tRNAGlnUUG, tRNAGluUUC, and tRNAHisGUG. tRNA methylation requirements are consistent with radical SAM reactivity [Fitzsimmons 2016]; only a subset of tRNAs that contain an adenosine at position 37 are substrates for RlmN, structural comparison of substrates and non-substrates, and generation of chimeric tRNA substrates, substrate specificity, detailed overview. No activity with tRNAGly(CCC), in vitro methylation of chimeric constructs [Fitzsimmons 2016]
Cofactors in Escherichia coli: S-adenosyl-L-methionine (dependent on) [Benitez-Paez 2012a]; [4Fe-4S]-center [Silakov 2014]; 4Fe-4S-center [Ntokou 2015]; reduced [2Fe-2S] ferredoxin [Fitzsimmons 2016, Boal 2011, Schwalm 2016]; S-adenosyl-L-methionine [Fitzsimmons 2016, Schwalm 2016]; [4Fe-4S] cluster [Fitzsimmons 2016]; S-adenosyl-L-methionine (SAM, crystal structures of RlmN and RlmN with SAM show that a single molecule of SAM coordinates the [4Fe-4S] cluster. Residue Cys 355 is S-methylated and located proximal to the SAM methyl group, suggesting that SAM involved in the initial methyl transfer binds at the same site) [Boal 2011]; [4Fe-4S] cluster (a single molecule of SAM coordinates the [4Fe-4S] cluster) [Boal 2011]
Metals and ions in Escherichia coli: Mg2+ (required) [Fitzsimmons 2016]
Function in Escherichia coli: malfunction (inactivation of the yfgB gene in Escherichia coli leads to the loss of modification at nucleotide A2503 of 23S rRNA. The A2503 modification is restored when YfgB protein is expressed in the yfgB knockout strain. In a co-growth competition experiment, the rlmN knockout mutant shows reduced fitness compared to wild type. The absence of m2A2503 modification produces a subtle but significant effect on cell fitness apparently through its effect on protein synthesis or ribosome assembly. Escherichia coli rlmN knockout strain shows a small but reproducible twofold increased susceptibility to tiamulin, hygromycin A, and sparsomycin compared to the wild-type strain) [Toh 2008]; malfunction (the DrlmN mutant lacks m2A in both RNA types, whereas the expression of recombinant RlmN from a plasmid introduced into this mutant restores tRNA modification. RlmN inactivation increases the misreading of a UAG stop codon. Since loss of m2A37 from tRNA is expected to produce a hyperaccurate phenotype, the error-prone phenotype exhibited by the DrlmN mutant is due to loss of m2A from 23S rRNA) [Benitez-Paez 2012a]; physiological function (RlmN introduces m2A at position 2503 in the peptidyl transferase center of 23S RNA. RlmN is a dual-specificity enzyme that catalyzes methylation of both rRNA and tRNA. RlmN works in a late step during tRNA maturation by recognizing a precise 3D structure of tRNA, see for EC 2.1.1.66. The m2A2503 modification plays a crucial role in the proofreading step occurring at the peptidyl transferase center) [Benitez-Paez 2012a]; evolution (unlike methylation of nitrogen or oxygen atoms, methylation of cytosine or uridine at the C5 position requires a different mechanism, because the target position is not nucleophilic. Covalent catalysis via a Michael addition activates the C5 carbon and accounts for methylation at these sites. In contrast, methylation at the unreactive C2 and C8 positions of adenosines requires a different enzymatic mechanism and is catalyzed by members of the radical S-adenosyl-L-methionine (SAM) superfamily) [Fitzsimmons 2016]; determinants of tRNA recognition by the radical SAM enzyme RlmN, overview. Usage of in vitro transcribed tRNAs as model substrates to interrogate RNA recognition by RlmN. Structure and sequence of RNA influence methylation, identifying position 38 of tRNAs as a critical determinant of substrate recognition, tRNA methylation requirements are consistent with radical S-adenosyl-L-methionine (SAM) reactivity. Studies on RlmN and Cfr, two bacterial radical SAM methylating enzymes, have established key mechanistic features of radical SAM methylation of RNA. A unique feature of these enzymes is their ability to utilize both homolytic and heterolytic reactivity of SAM to carry out methylation of the C2 and C8 amidine carbons of adenosine. The first equivalent of SAM is used to methylate a conserved cysteine residue (C355), unassociated with the four iron-four sulfur ([4Fe-4S]) cluster, to form a protein-bound methyl thioether. A second equivalent of SAM, coordinated by the [4Fe-4S] cluster in these proteins, is then cleaved homolytically to generate a 5'-deoxyadenosyl radical, a canonical feature of radical SAM catalysis. This highly reactive radical species then abstracts a hydrogen atom from the premethylated cysteine 355 to form a thiomethylene radical. The methylene radical then adds into the substrate carbon to form a covalent RNA-protein adduct, which has been trapped by mutagenesis and characterized spectroscopically. A second conserved cysteine residue resolves the covalent RNA-protein intermediate, forming the methylated product [Fitzsimmons 2016]
Function in Escherichia coli: physiological function (RlmN is a bacterial radical SAM methylating enzyme, that has the unusual ability to modify two distinct types of RNA: 23S rRNA and tRNA. In rRNA, RlmN installs a methyl group at the C2 position of A2503 of 23S rRNA, while in tRNA the modification occurs at nucleotide A37, immediately adjacent to the anticodon triplet) [Fitzsimmons 2016]; physiological function (RlmN is a dual-specificity enzyme that catalyzes methylation of both rRNA and tRNA. The RlmN mutant lacks 2-methyladenine in both tRNA set and in the peptidyl transferase center of 23S RNA) [Benitez-Paez 2012b]; evolution (RlmN and Cfr belong to the radical SAM (RS) superfamily of enzymes. RlmN is proposed to be an evolutionary precursor to Cfr. The catalytic residues in theactive site are strictly conserved as are most of the surrounding residues within the core of the barrel) [Boal 2011]; structure modelling and structure-function analysis of RlmN compared to Cfr from Staphylococcus aureus (EC 2.1.1.224), Escherichia coli RlmN and Staphylococcus aureus Cfr are mapped onto the RlmN structure, detailed overview. The RlmN reactions proceed by a ping-pong mechanism. The methyl group from one SAM molecule is initially appended to a conserved Cys355 in RlmN by a typical SN2 displacement. This SAM-derived one-carbon unit is then attached to the RNA by radical addition initiated by a 5'-deoxyadenosyl 5'-radical formed from a second molecule of SAM. Finally, this covalent intermediate is resolved by formation of a disulfide bond between the methyl-carrying Cys (mCys) residue and a second conserved Cys118. Nature and location of the rRNA binding site. The electrostatic surface potential for RlmN suggests the substrate may approach the active site from the bottom of the barrel. This extensive surface involves the core barrel, its extensions, and the extra domain, implicating the accessory elements in substrate interaction [Boal 2011]; physiological function (methyl transfer is essential in the synthesis of cellular metabolites and clinically relevant natural products, and in the modification of RNA, DNA, lipids, and proteins. Enzymes RlmN and Cfr catalyze methylation of a 23S rRNA nucleotide (adenosine 2503, A2503) ultimately located within the peptidyltransferase center of the 50S subunit of the bacterial ribosome near the entrance to the nascent peptide exit tunnel. RlmN methylates the C2 position of A2503, a housekeeping modification important in translational fidelity and the nascent peptide response. The radical SAM (RS) enzymes RlmN and Cfr methylate 23S ribosomal RNA, modifying the C2 or C8 position of adenosine 2503. The methyl groups are installed by a two-step sequence involving initial methylation of a conserved Cys residue (RlmN Cys 355) by SAM. Methyl transfer to the substrate requires reductive cleavage of a second equivalent of SAM. RlmN accomplishes its complex reaction with structural economy, harnessing the two most important reactivities of SAM within a single site) [Boal 2011]
Function in Escherichia coli: although SAM is the source of the appended methyl carbon in the reactions catalyzed by RlmN and Cfr, these enzymes operate by a mechanism that is distinctly different from that of typical SAM-dependent methyltransferases. As radical SAM (RS) enzymes, RlmN and Cfr employ very similar radical-based mechanisms of catalysis, initiated by the abstraction of a hydrogen atom from a Cys-appended methyl group via a 5'-deoxyadenosyl 5'-radical. Subsequent attack of the resulting methylene radical upon the carbon atom undergoing methylation affords a protein/RNA cross-linked intermediate whose resolution requires prior proton abstraction from C2 (RlmN) or C8 (Cfr) of the substrate by an unidentified base. Conversion of the intermediate to the methylated product has also been demonstrated in the Cfr reaction. The proximity (5.0 A) of the Cys 355 side chain (the proposed site of thiyl radical formation) to the sulfur atom of Met176, a strictly conserved residue in RlmN and Cfr, might allow formation of a transient thiosulfuranyl radical. Structure analysis of the key intermediate in the RlmN reaction, in which a Cys118->Ala variant of the protein is cross-linked to a tRNAGlu substrate through the terminal methylene carbon of a formerly methylcysteinyl residue and C2 of A37. RlmN contacts the entire length of tRNAGlu, accessing A37 using an induced-fit strategy that completely unfolds the tRNA anticodon stem loop, which is likely critical for recognition of both tRNA and rRNA substrates. The most extensive RlmN-tRNA interactions involve the anti-codon stem loop (ACSL) of tRNAGlu near A37. The protein binds in the minor groove of the ACSL and interacts more intimately with the nucleobases. Binding structure, overview [Schwalm 2016]; physiological function (RlmN is a radical S-adenosylmethionine (SAM) enzyme that is best known for catalyzing the methylation of C2 of adenosine 2503 (A2503) (1-3) in domain V of 23S rRNA. But RlmN is a dual-specificity RNA methylase that modifies C2 of adenosine 2503 (A2503) in 23S rRNA and C2 of adenosine 37 (A37) in several Escherichia coli tRNAs. RlmN thus joins a pseudouridine synthase, RluA, as a known dual-specificity RNA modification enzymes capable of acting both on ribosomal and on transfer RNA) [Schwalm 2016]
Variants in Escherichia coli: C118A (inactive) [Silakov 2014]; C118S (inactive) [Silakov 2014]; E105A (the mutant shows wild type activity) [Silakov 2014]; construction of chimera between Cfr from Staphylococcus sciuri and RlmN to analyze C2/C8 and C2 methylation specificity, respectively. The catalytic site is expected to be responsible for the C2/C8 specificity of Cfr. Almost all replacements show no function in the primer extension assay, apart from a few that have a weak effect [Ntokou 2015]; C118A (loss of tRNA methylation activity) [Fitzsimmons 2016]; C118A (mutant is unable to resolve a covalent protein/RNA intermediate during catalysis and becomes cross-linked to the nucleic acid) [Schwalm 2016]; C118A (site-directed mutagenesis, analysis of the structure of a key intermediate in the RlmN reaction, in which a C118A variant of the protein is cross-linked to a tRNAGlu substrate) [Schwalm 2016]
pH optimum in Escherichia coli: 8 (assay at) [Fitzsimmons 2016]
Temperature optimum in Escherichia coli: 37 °C (assay at) [Fitzsimmons 2016]
Crystal structure in Escherichia coli: mutant C118A, hanging drop vapor diffusion method, using 7.5% (w/v) PEG 6000, 0.1 M HEPES, pH 7.5, and 5% (v/v) 2-methyl-2,4-pentanediol as the precipitant [Silakov 2014]; homology modeling of structure and comparison with Cfr from Staphylococcus sciuri, EC 2.1.1.194 [Ntokou 2015]; C118A enzyme mutant complexed with tRNAGlu substrate, X-ray diffraction structure determination and analysis at 2.4 A resolution, structure modelling [Schwalm 2016]; structure of a key intermediate in the RlmN reaction, in which a Cys118Ala variant of the protein is crosslinked to a tRNAGlu substrate through the terminal methylene carbon of a formerly methylcysteinyl residue and C2 of A37. RlmN contacts the entire length of tRNAGlu, accessing A37 using an induced-fit strategy that completely unfolds the tRNA anticodon stem loop [Schwalm 2016]
Cloning in Escherichia coli: gene rlmN, recombinant expression of tagged enzyme in Escherichia coli [Fitzsimmons 2016]
Purification in Escherichia coli: recombinant tagged enzyme from Escherichia coli by metal chelating affinity chromatography, anion exchange chromatography, and ultrafiltration [Fitzsimmons 2016]
Names used in Escherichia coli: methyltransferase YfgB/RlmN [Toh 2008]; RlmN [Toh 2008, Benitez-Paez 2012a, Atkinson 2013, Silakov 2014, Fitzsimmons 2016, Boal 2011, Schwalm 2016]; YfgB [Toh 2008]; YfgB/RlmN [Toh 2008]; radical S-adenosyl-L-methionine enzyme [Benitez-Paez 2012a]; radical SAM enzyme [Benitez-Paez 2012a]; RlmN methyltransferase [Benitez-Paez 2012a]; NlmA [Ntokou 2015, Benitez-Paez 2012b]

Protein in Mammaliicoccus sciuri: cfr (Q9FBG4) [Atkinson 2013, Challand 2013]; A0A1X0U0N1 [Ntokou 2015]
Natural substrates and products in Mammaliicoccus sciuri: S-adenosyl-L-methionine + adenine2503 in 23S rRNA -> S-adenosyl-L-homocysteine + L-methionine + 5'-deoxyadenosine + 2-methyladenine2503 in 23S rRNA (the enzyme primarily methylates C-8 in A2503 of 23S rRNA) [Atkinson 2013]; S-adenosyl-L-methionine + adenine2503 in 23S rRNA -> S-adenosyl-L-homocysteine + L-methionine + 5'-deoxyadenosine + 2-methyladenine2503 in 23S rRNA [Challand 2013]; 2 S-adenosyl-L-methionine + adenine2503 in 23S rRNA + 2 reduced [2Fe-2S] ferredoxin -> S-adenosyl-L-homocysteine + L-methionine + 5'-deoxyadenosine + 8-methyladenine2503 in 23S rRNA + 2 oxidized [2Fe-2S] ferredoxin [Ntokou 2015]; 2 S-adenosyl-L-methionine + adenine37 in tRNA + 2 reduced [2Fe-2S] ferredoxin -> 2 S-adenosyl-L-homocysteine + L-methionine + 5'-deoxyadenosine + 2-methyladenine37 in tRNA + 2 oxidized [2Fe-2S] ferredoxin [Ntokou 2015]
Substrates and products in Mammaliicoccus sciuri: Cfr methylates A2503 of 23S rRNA at C8 and C2, while RlmN only performs a C2 methylation using the same mechanism of function [Ntokou 2015]
Cofactors in Mammaliicoccus sciuri: [4Fe-4S]-center (the enzyme contains a [4Fe-4S] cluster) [Challand 2013]; reduced [2Fe-2S] ferredoxin [Ntokou 2015]; S-adenosyl-L-methionine [Ntokou 2015]; [4Fe-4S] cluster [Ntokou 2015]
Function in Mammaliicoccus sciuri: evolution (evolutionary relationship between the Cfr (EC 2.1.1.224) and RlmN enzymes, phylogenetic analysis, overview) [Ntokou 2015]; mechanisms of catalytic action of Cfr (EC 2.1.1.224) and related RlmN, the methylation mechanism involves a transitory methylation of Cys338 for Cfr and Cys355 for RlmN, investigation of target binding to the active sites of the two enzymes, overview. Cfr and RlmN are methylated before transfer of the methyl group to the substrate. Molecular dynamics simulations, and calculation of the binding free energy, using the structure of Escherichia coli RlmN (PDB ID 3RFA). Defining regions of the active site to be interchanged to investigate C8/C2 specificity [Ntokou 2015]; physiological function (antibiotic resistance effects of wild-type and mutant enzymes, overview) [Ntokou 2015]
Variants in Mammaliicoccus sciuri: C338A (the mutant binds S-adenosyl-L-methionine with wild type affinity, while oxidation of the [4Fe-4S] cluster is not observed) [Challand 2013]; construction of chimeric mutants of gene rlmN, cfr1234567rrlmN and rlmN1234567rcfr, and construction of mixed genes containing gene fragment of cfr and rlmN genes, overview. Analysis of effects of the mutations on catalytic activity and antibiotics resistance. pBRCfr2XrRlmN and pBRCfr7XrRlmN show no reduced antibiotic sensitivity. The enzyme encoded by plasmid pBRCfr3XrRlmN shows a reduced susceptibility to all three antibiotics, although the effect is smaller than that caused by pBRCfr. Thus, the Cfr3XrRlmN mixed enzyme has a decreased function compared to the Cfr enzyme [Ntokou 2015]
Subunits in Mammaliicoccus sciuri: x * 41085, electrospray mass spectrometry [Challand 2013]; x * 41088, fully methylated protein, calculated from amino acid sequence [Challand 2013]
Molecular weight in Mammaliicoccus sciuri: 41085 Da (x * 41085, electrospray mass spectrometry) [Challand 2013]; 41088 Da (x * 41088, fully methylated protein, calculated from amino acid sequence) [Challand 2013]
Cloning in Mammaliicoccus sciuri: expressed in Escherichia coli Rosetta2(DE3)pLysS cells [Challand 2013]; gene rlmN, recombinant expression of wild-type and mutant enzymes in Escherichia coli strain JW2501-1 (rlmN knockout) and AS19 [Ntokou 2015]
Names used in Mammaliicoccus sciuri: Cfr [Atkinson 2013, Challand 2013]; radical AdoMet rRNA methyltransferase [Challand 2013]; RlmN [Ntokou 2015]

Protein in Escherichia coli K-12: rlmN (P36979) (rlmN (P36979): contains the characteristic cysteine-rich CX3CX2C motif) [Yan 2010]
Reaction and mechanism in Escherichia coli K-12: 2 S-adenosyl-L-methionine + adenine2503 in 23S rRNA + 2 reduced [2Fe-2S] ferredoxin = S-adenosyl-L-homocysteine + L-methionine + 5'-deoxyadenosine + 2-methyladenine2503 in 23S rRNA + 2 oxidized [2Fe-2S] ferredoxin (the enzyme catalyzes adenosine methylation by using a radical mechanism for substrate activation. The radical chemistry is enabled by the [4Fe-4S] cluster) [Yan 2010]
Natural substrates and products in Escherichia coli K-12: 2 S-adenosyl-L-methionine + adenine2503 in 23S rRNA -> S-adenosyl-L-homocysteine + L-methionine + 5'-deoxyadenosine + 2-methyladenine2503 in 23S rRNA (RlmN is an endogenous enzyme used by the cell to refine functions of the ribosome in protein synthesis) [Yan 2010]
Substrates and products in Escherichia coli K-12: 2 S-adenosyl-L-methionine + adenine2503 in 23S rRNA -> S-adenosyl-L-homocysteine + L-methionine + 5'-deoxyadenosine + 2-methyladenine2503 in 23S rRNA [Yan 2010]; 2 S-adenosyl-L-methionine + adenine2503 in 23S rRNA -> S-adenosyl-L-homocysteine + L-methionine + 5'-deoxyadenosine + 2-methyladenine2503 in 23S rRNA (S-adenosyl-L-methionine is both the methyl donor and the source of a 5'-deoxyadenosyl radical, which activates the substrate for methylation. The enzyme can utilize protein-free 23S rRNA as a substrate, but not the fully assembled large ribosomal subunit, suggesting that the methylations take place during the assembly of the ribosome. The key recognition elements in the 23S rRNA are helices 90-92 and the adjacent single stranded RNA that encompasses A2503; product: identification of the reaction product as 2-methyladenine2503) [Yan 2010]
Metals and ions in Escherichia coli K-12: Iron (the enzyme requires an intact [4Fe-S] cluster for catalysis) [Yan 2010]
Function in Escherichia coli K-12: malfunction (an rlmN null mutant shows slightly increased susceptibility to sparsomycin and hygromycin A) [Yan 2010]
Variants in Escherichia coli K-12: C125A (inactive mutant enzyme) [Yan 2010]; C129A (inactive mutant enzyme) [Yan 2010]; C132A (inactive mutant enzyme) [Yan 2010]
Subunits in Escherichia coli K-12: x * 43000, SDS-PAGE [Yan 2010]
Molecular weight in Escherichia coli K-12: 43000 Da (x * 43000, SDS-PAGE) [Yan 2010]
Cloning in Escherichia coli K-12: expressed as C-terminally His6-tagged enzyme, wild-type and mutant enzymes C125A, C129A and C132A [Yan 2010]
Purification in Escherichia coli K-12: C-terminally His6-tagged wild-type enzyme and mutant enzymes C125A, C129A and C132A [Yan 2010]
Names used in Escherichia coli K-12: RlmN [Yan 2010]

Protein in Staphylococcus aureus: gene rlmN [LaMarre 2011]; studied in [Grove 2013, Wang 2013]
Reaction and mechanism in Staphylococcus aureus: 2 S-adenosyl-L-methionine + adenine2503 in 23S rRNA + 2 reduced [2Fe-2S] ferredoxin = S-adenosyl-L-homocysteine + L-methionine + 5'-deoxyadenosine + 2-methyladenine2503 in 23S rRNA + 2 oxidized [2Fe-2S] ferredoxin (reaction mechanism modeling, overview) [Wang 2013]
Natural substrates and products in Staphylococcus aureus: 2 S-adenosyl-L-methionine + adenine2503 in 23S rRNA -> S-adenosyl-L-homocysteine + L-methionine + 5'-deoxyadenosine + 2-methyladenine2503 in 23S rRNA [LaMarre 2011]; S-adenosyl-L-methionine + adenine2503 in 23S rRNA -> S-adenosyl-L-homocysteine + L-methionine + 5'-deoxyadenosine + 2-methyladenine2503 in 23S rRNA (the enzyme methylates C8 in adenine2503 in 23S rRNA) [Grove 2013]; 2 S-adenosyl-L-methionine + adenine2503 in 23S rRNA + 2 reduced [2Fe-2S] ferredoxin -> S-adenosyl-L-homocysteine + L-methionine + 5'-deoxyadenosine + 2-methyladenine2503 in 23S rRNA + 2 oxidized [2Fe-2S] ferredoxin [Wang 2013]; methylation at C2 is similar to that at C8, cf. EC 2.1.1.224 [Wang 2013]
Substrates and products in Staphylococcus aureus: 2 S-adenosyl-L-methionine + adenine2503 in 23S rRNA + 2 reduced [2Fe-2S] ferredoxin -> S-adenosyl-L-homocysteine + L-methionine + 5'-deoxyadenosine + 2-methyladenine2503 in 23S rRNA + 2 oxidized [2Fe-2S] ferredoxin (two S-adenosyl-L-methionine molecules serve as the cofactor by providing the 5'-deoxyadenosyl radical for substrate activation and the methyl) [Wang 2013]
Cofactors in Staphylococcus aureus: Ferredoxin [Wang 2013]; S-adenosyl-L-methionine (dependent on) [Wang 2013]
KM in Staphylococcus aureus: energy profile and thermodynamics, overview [Wang 2013]
Function in Staphylococcus aureus: malfunction (a naturally occurring rlmN mutation, by codon insertion in the rlmN gene, in a clinical Staphylococcus aureus isolate, strain JKD6229, decreases susceptibility to oxazolidinone antibiotic linezolid and is thought to increase the extent of A2503 modification, but mutation in fact abolishes RlmN activity, resulting in a lack of A2503 modification. rlmN knockout mutant Staphylococcus aureus Newman strain, SAV1218, shows a slight decrease in linezolid resistance, overview) [LaMarre 2011]
Cloning in Staphylococcus aureus: gene rlmN [LaMarre 2011]
Names used in Staphylococcus aureus: RlmN [LaMarre 2011, Wang 2013]; Cfr [Grove 2013]

Protein in Bacillus subtilis: rlmN (O34617) (subsp. subtilis, gene rlmN) [Atkinson 2013]
Reaction and mechanism in Bacillus subtilis: 2 S-adenosyl-L-methionine + adenine2503 in 23S rRNA + 2 reduced [2Fe-2S] ferredoxin = S-adenosyl-L-homocysteine + L-methionine + 5'-deoxyadenosine + 2-methyladenine2503 in 23S rRNA + 2 oxidized [2Fe-2S] ferredoxin (the enzyme uses a mechanism involving radical S-adenosyl methionine to methylate RNA via an intermediate with a methylated cysteine in the enzyme and a transient cross-linking to the RNA) [Atkinson 2013]
Natural substrates and products in Bacillus subtilis: 2 S-adenosyl-L-methionine + adenine2503 in 23S rRNA + 2 reduced [4Fe-4S] ferredoxin -> S-adenosyl-L-homocysteine + L-methionine + 5'-deoxyadenosine + 2-methyladenine2503 in 23S rRNA + 2 oxidized [4Fe-4S] ferredoxin [Atkinson 2013]
Cofactors in Bacillus subtilis: S-adenosyl-L-methionine [Atkinson 2013]
Function in Bacillus subtilis: evolution (comparative sequence analysis identifies differentially conserved residues that indicate functional sequence divergence between the two classes of Cfr and RlmN-like sequences. The enzymes are homologous and use the same mechanism involving radical S-adenosyl methionine to methylate RNA via an intermediate involving a methylated cysteine in the enzyme and a transient cross-linking to the RNA, but they differ in which carbon atom in the adenine they methylate. The differentiation between the two classes is supported by experimental evidence from antibiotic resistance, primer extensions, and mass spectrometry. The Cfr- and RlmN-specific conserved sites provide a very good indication of whether a gene is Cfr-like or RlmN-like. Most bacteria have an rlmN-like gene and all those that have a cfr-like gene also have an rlmN-like gene, evolutionary aspects of the bacterial distribution of Cfr and RlmN-like enzymes, overview) [Atkinson 2013]; physiological function (the RlmN methyltransferase primarily methylates C-2 in A2503 of 23S rRNA in the peptidyl transferase region of bacterial ribosomes. Enzyme RlmN does not confer resistance to antibiotics) [Atkinson 2013]
Cloning in Bacillus subtilis: gene rlmN, sequence comparisons and phylogenetic analysis, primer extension analysis, cloning and expression in Escherichia coli strains TOP10 and AS19 [Atkinson 2013]
Names used in Bacillus subtilis: RlmN methyltransferase [Atkinson 2013]

References:
[Yan 2010] Yan, F.; LaMarre, J.M.; R๖hrich, R.; Wiesner, J.; Jomaa, H.; Mankin, A.S.; Fujimori, D.G. RlmN and Cfr are radical SAM enzymes involved in methylation of ribosomal RNA (2010), J. Am. Chem. Soc., 132, 3953-3964.
[Toh 2008] Toh, S.M.; Xiong, L.; Bae, T.; Mankin, A.S. The methyltransferase YfgB/RlmN is responsible for modification of adenosine 2503 in 23S rRNA (2008), RNA, 14, 98-106.
[LaMarre 2011] LaMarre, J.M.; Howden, B.P.; Mankin, A.S. Inactivation of the indigenous methyltransferase RlmN in Staphylococcus aureus increases linezolid resistance (2011), Antimicrob. Agents Chemother., 55, 2989-2991.
[Benitez-Paez 2012a] Benitez-Paez, A.; Villarroya, M.; Armengod, M.E. The Escherichia coli RlmN methyltransferase is a dual-specificity enzyme that modifies both rRNA and tRNA and controls translational accuracy (2012), RNA, 18, 1783-1795.
[Atkinson 2013] Atkinson, G.C.; Hansen, L.H.; Tenson, T.; Rasmussen, A.; Kirpekar, F.; Vester, B. Distinction between the Cfr methyltransferase conferring antibiotic resistance and the housekeeping RlmN methyltransferase (2013), Antimicrob. Agents Chemother., 57, 4019-4026.
[Silakov 2014] Silakov, A.; Grove, T.L.; Radle, M.I.; Bauerle, M.R.; Green, M.T.; Rosenzweig, A.C.; Boal, A.K.; Booker, S.J. Characterization of a cross-linked protein-nucleic acid substrate radical in the reaction catalyzed by RlmN (2014), J. Am. Chem. Soc., 136, 8221-8228.
[Grove 2013] Grove, T.; Livada, J.; Schwalm, E.; Green, M.; Booker, S.; Silakov, A. A substrate radical intermediate in catalysis by the antibiotic resistance protein Cfr (2013), Nat. Chem. Biol., 9, 422-427.
[Challand 2013] Challand, M.R.; Salvadori, E.; Driesener, R.C.; Kay, C.W.; Roach, P.L.; Spencer, J. Cysteine methylation controls radical generation in the Cfr radical AdoMet rRNA methyltransferase (2013), PLoS ONE, 8, e67979.
[Wang 2013] Wang, C.; Yang, X.; Wang, E.; Li, B. Quantum chemistry studies of adenosine 2503 methylation by S-adenosylmethionine-dependent enzymes (2013), Int. J. Quantum Chem., 113, 1409-1415.
[Ntokou 2015] Ntokou, E.; Hansen, L.; Kongsted, J.; Vester, B. Biochemical and computational analysis of the substrate specificities of Cfr and RlmN Methyltransferases (2015), PLoS ONE, 10, e0145655 .
[Fitzsimmons 2016] Fitzsimmons, C.M.; Fujimori, D.G. Determinants of tRNA recognition by the radical SAM enzyme RlmN (2016), PLoS ONE, 11, e0167298 .
[Benitez-Paez 2012b] Benitez-Paez, A.; Villarroya, M.; Armengod, M.-A. The Escherichia coli RlmN methyltransferase is a dual-specificity enzyme that modifies both rRNA and tRNA and controls translational accuracy (2012), RNA, 18, 1783-1795 .
[Boal 2011] Boal, A.K.; Grove, T.L.; McLaughlin, M.I.; Yennawar, N.H.; Booker, S.J.; Rosenzweig, A.C. Structural basis for methyl transfer by a radical SAM enzyme (2011), Science, 332, 1089-1092 .
[Schwalm 2016] Schwalm, E.; Grove, T.; Booker, S.; Boal, A. Crystallographic capture of a radical S-adenosylmethionine enzyme in the act of modifying tRNA (2016), Science, 352, 309-312 .